The Camphor Resistance or Fluoride Exporter (Fluc) Family (TC 1.A.43)

Transporter Classification Database family. Class 1: Channels/Pores; subclass 1.A: α-Type Channels.

CrcB of E. coli appears to confer camphor resistance when overexpressed and induces resA expression (Sand et al. 2003). Deletion is not lethal but increases sensitivity to camphor and fluoride. CrcB has 127 aas and 4 TMSs. Its many close homologues are small proteins, usually with 4 TMSs. These proteins mediate fluoride efflux and resistance (Ji et al. 2014). The active transporter is a dimer of 4 TMS subunits arranged antiparallel (Stockbridge et al. 2014).

Fluc family fluoride channels are assembled as primitive antiparallel homodimers (McIlwain et al. 2020). Crystallographic studies revealed a cation bound at the center of the protein, where it is coordinated at the dimer interface by mainchain carbonyl oxygens from the mid-membrane breaks in two corresponding TMSs. This cation is a stably bound sodium ion, and, although it is not a transported substrate, its presence is required for the channel to adopt an open, fluoride conducting conformation. The interfacial site is selective for sodium over other cations, except for Li+, which competes with Na+ for binding, but does not support channel activity. Fluoride, F-, ubiquitous in soil, water and marine environments, is a chronic threat to microorganisms. Many bacteria, archaea, unicellular eukaryotes and plants use F- exporters to lower cytoplasmic F- levels to counteract the anion's toxicity (McIlwain et al. 2020).

Stockbridge et al. 2013 and Li et al. 2013 showed that these ''Fluc'' proteins, purified and reconstituted in liposomes and planar phospholipid bilayers, form constitutively open anion channels with extreme selectivity for F- over Cl-. The active channel is a dimer of identical or homologous subunits arranged in antiparallel transmembrane orientation, or a single protein with two internal 4TMS repeats (as for the yeast proteins (TC# 1.A.43.2.4 and 5). This dual-topological assembly had not previously been seen in ion channels but is known in multidrug transporters of the SMR sub-family of the DMT superfamily (TC# 2.A.7.1) (Pornillos et al. 2005; Pornillos and Chang 2006).

Crystal structures showed that Fluc channels contain two separate ion-conduction pathways, each with two F- binding sites (Stockbridge et al. 2015). Last et al. 2016 examined the consequences of mutating two conserved F--coordinating phenylalanine residues. Substitution of each phenylalanine specifically extinguished its associated F- binding site in crystal structures and concomitantly inhibited F- permeation. Functional analysis of concatemeric channels, which permit mutagenic manipulation of individual pores, showed that each pore can be separately inactivated without blocking F- conduction through its symmetry-related twin. The results strongly supported a dual-pathway architecture of these channels (Last et al. 2016).